EC 2.3.1.208: 4-hydroxycoumarin synthase

Class: Transferases (EC 2.-.-.-) > Acyltransferases (EC 2.3.-.-) > Transferring groups other than amino-acyl groups (EC 2.3.1.-)
Reaction catalysed:
- 2-hydroxybenzoyl-CoA + malonyl-CoA = 4-hydroxycoumarin + CO2 + 2 CoA
Rhea reactions: 2-hydroxybenzoyl-CoA + malonyl-CoA = 4-hydroxycoumarin + CO2 + 2 CoA (RHEA:34175)
Comments:
- The enzyme, a polyketide synthase, can also accept benzoyl-CoA as substrate, which it condenses with 3 malonyl-CoA molecules to form 3,5-dihydroxybiphenyl (cf. EC 2.3.1.177).

Swiss-Prot proteins (2 in 1 organisms):
- Sorbus aucuparia (European mountain ash) (Rowan): BIS2 (D2DRC4), BIS3 (D2DRC5)
